Transport, extracellular in Homo sapiens (part 12 of 15)
Subsystem of Swainston2016 - Reconstruction of human metabolic network (Recon 2.2) (BioModels MODEL1603150001), a genome-scale metabolic model of Homo sapiens. It holds 1472 reactions and 242 genes.

1044. L-tryptophan transport in via sodium symport
   sodium(1+) [extracellular space] + L-tryptophan [extracellular space] -> sodium(1+) [cytoplasm] + L-tryptophan [cytoplasm]
   Genes: SLC6A14 [HGNC:11047] or (ACE2 [HGNC:13557] and SLC6A19 [HGNC:27960]) or (SLC6A19 [HGNC:27960] and CLTRN [HGNC:29437])
   Evidence: PMID 11133652, 12719981

1045. Y+LAT2 Utilized transport
   sodium(1+) [extracellular space] + L-valine [extracellular space] + L-tryptophan [cytoplasm] -> sodium(1+) [cytoplasm] + L-tryptophan [extracellular space] + L-valine [cytoplasm]
   Genes: SLC7A6 [HGNC:11064]
   Evidence: PMID 14770309, 14770310

1046. Y+LAT2 Utilized transport
   sodium(1+) [extracellular space] + L-tryptophan [extracellular space] + L-tyrosine [cytoplasm] -> sodium(1+) [cytoplasm] + L-tyrosine [extracellular space] + L-tryptophan [cytoplasm]
   Genes: SLC7A6 [HGNC:11064]
   Evidence: PMID 14770309, 14770310

1047. L-tyrosine transport
   L-tyrosine [extracellular space] <-> L-tyrosine [cytoplasm]
   Genes: SLC16A10 [HGNC:17027]
   Evidence: PMID 11827462

1048. Amino Acid-Polyamine-Organocation (APC) TCDB:2.A.3.8.1
   L-tyrosine [extracellular space] + L-valine [cytoplasm] <-> L-valine [extracellular space] + L-tyrosine [cytoplasm]
   Genes: SLC7A5 [HGNC:11063]
   Evidence: PMID 14770309, 14770310

1049. Y+LAT2 Utilized transport
   sodium(1+) [extracellular space] + L-valine [extracellular space] + L-tyrosine [cytoplasm] -> sodium(1+) [cytoplasm] + L-tyrosine [extracellular space] + L-valine [cytoplasm]
   Genes: SLC7A6 [HGNC:11064]
   Evidence: PMID 14770309, 14770310

1050. L-tyrosine transport in via sodium symport
   sodium(1+) [extracellular space] + L-tyrosine [extracellular space] -> sodium(1+) [cytoplasm] + L-tyrosine [cytoplasm]
   Genes: SLC6A14 [HGNC:11047] or (ACE2 [HGNC:13557] and SLC6A19 [HGNC:27960]) or (SLC6A19 [HGNC:27960] and CLTRN [HGNC:29437])
   Evidence: PMID 11133652, 12719981

1051. Y+LAT2 Utilized transport
   sodium(1+) [extracellular space] + L-tyrosine [extracellular space] + L-valine [cytoplasm] -> sodium(1+) [cytoplasm] + L-valine [extracellular space] + L-tyrosine [cytoplasm]
   Genes: SLC7A6 [HGNC:11064]
   Evidence: PMID 14770309, 14770310

1052. Y+LAT2 Utilized transport
   sodium(1+) [extracellular space] + L-serine [cytoplasm] + L-valine [extracellular space] -> sodium(1+) [cytoplasm] + L-serine [extracellular space] + L-valine [cytoplasm]
   Genes: SLC7A6 [HGNC:11064]
   Evidence: PMID 14770309, 14770310

1053. Y+LAT2 Utilized transport
   sodium(1+) [extracellular space] + L-serine [extracellular space] + L-valine [cytoplasm] -> sodium(1+) [cytoplasm] + L-serine [cytoplasm] + L-valine [extracellular space]
   Genes: SLC7A6 [HGNC:11064]
   Evidence: PMID 14770309, 14770310

1054. Major Facilitator(MFS) TCDB:2.A.1.44.1
   L-serine [extracellular space] <-> L-serine [cytoplasm]
   Genes: SLC43A1 [HGNC:9225]
   Evidence: PMID 10049700, 10574970, 11389679, 11557028, 11564694, 12824232, 12930836, 14574404, 16288981, 911815

1055. transport of L-Valine into the intestinal cells by ATB0 transporter
   2 sodium(1+) [extracellular space] + chloride [extracellular space] + L-valine [extracellular space] -> 2 sodium(1+) [cytoplasm] + chloride [cytoplasm] + L-valine [cytoplasm]
   Genes: SLC6A14 [HGNC:11047]
   Evidence: PMID 18195088
   Note: ATB0 is both sodium and chloride coupled, with reaction stoichiometry 2Na+:1cl:1amino acid. The transporter is localted in the intestine, has a broad substrate specificity (both neutral and cationic amino acids), but is not involved in the transport of aspartate, glutamate and proline (PMID:18195088).

1056. Y+LAT2 Utilized transport
   sodium(1+) [extracellular space] + L-tryptophan [extracellular space] + L-valine [cytoplasm] -> sodium(1+) [cytoplasm] + L-valine [extracellular space] + L-tryptophan [cytoplasm]
   Genes: SLC7A6 [HGNC:11064]
   Evidence: PMID 14770309, 14770310

1057. transport of L-Valine by LAT1 in association with 4F2hc, across the apical surface of the memebranes.
   L-valine [extracellular space] + L-leucine [cytoplasm] -> L-leucine [extracellular space] + L-valine [cytoplasm]
   Evidence: PMID 10958334, 12634921, 19035290
   Note: leucine is the only amino acid tested for efflux. Expressed in ovary, placenta, brain, spleen, testis, activated lymphocytes and some tumor cells. Functions as a antiport transport system (DOI 10.1016/j.cell.2009.01.02), requires heterodimerization with glycoprotein CD98 (Pflugers Arch-Eur J Physiol (2000) 440:503-512, DOI 10.1007/s004240000274, PMID: 10958334).

1058. Amino Acid-Polyamine-Organocation (APC) TCDB:2.A.3.8.15
   L-lysinium(1+) [extracellular space] + L-valine [cytoplasm] -> L-lysinium(1+) [cytoplasm] + L-valine [extracellular space]
   Genes: SLC7A9 [HGNC:11067]
   Evidence: PMID 14770309, 14770310

1059. transport of L-Valine into the cell and efflux of L-Phenylalanine out of the cell by LAT2 on the basolateral surfaces of kidney and intestine.
   L-valine [extracellular space] + L-phenylalanine [cytoplasm] -> L-phenylalanine [extracellular space] + L-valine [cytoplasm]
   Evidence: PMID 10574970, 18195088
   Note: higer affinity for small neutral amino acids that LAT1, functions as exchanger (antiport system), at the basolateral surface of memebranes in transporting epithelia. Localized in the proximal tubule of kidney, small intestine. Lesser expression in ivary, placenta and brain. Heterodimerization with CD-98 for traficking of the complex to the mebrane. (Pflugers Arch-Eur J Physiol (2000) 440:503-512 DOI 10.1007/s00420000274).

1060. Major Facilitator(MFS) TCDB:2.A.18.8.1
   H+ [extracellular space] + L-serine [extracellular space] -> H+ [cytoplasm] + L-serine [cytoplasm]
   Genes: SLC36A1 [HGNC:18761]
   Evidence: PMID 12748860

1061. transport of L-Serine into the intestinal cells by ATB0 transporter
   2 sodium(1+) [extracellular space] + L-serine [extracellular space] + chloride [extracellular space] -> 2 sodium(1+) [cytoplasm] + L-serine [cytoplasm] + chloride [cytoplasm]
   Genes: SLC6A14 [HGNC:11047]
   Evidence: PMID 18195088
   Note: ATB0 is both sodium and chloride coupled, with reaction stoichiometry 2Na+:1cl:1amino acid. The transporter is localted in the intestine, has a broad substrate specificity (both neutral and cationic amino acids), but is not involved in the transport of aspartate, glutamate and proline (PMID:18195088).

1062. transport of L-Tyrosine into the intestinal cells by ATB0 transporter
   2 sodium(1+) [extracellular space] + chloride [extracellular space] + L-tyrosine [extracellular space] -> 2 sodium(1+) [cytoplasm] + chloride [cytoplasm] + L-tyrosine [cytoplasm]
   Genes: SLC6A14 [HGNC:11047]
   Evidence: PMID 18195088
   Note: ATB0 is both sodium and chloride coupled, with reaction stoichiometry 2Na+:1cl:1amino acid. The transporter is localted in the intestine, has a broad substrate specificity (both neutral and cationic amino acids), but is not involved in the transport of aspartate, glutamate and proline (PMID:18195088).

1063. transport of L-Tyrosine into the cell and efflux of L-Phenylalanine out of the cell by LAT2 on the basolateral surfaces of kidney and intestine.
   L-tyrosine [extracellular space] + L-phenylalanine [cytoplasm] -> L-phenylalanine [extracellular space] + L-tyrosine [cytoplasm]
   Evidence: PMID 10574970, 18195088
   Note: higer affinity for small neutral amino acids that LAT1, functions as exchanger (antiport system), at the basolateral surface of memebranes in transporting epithelia. Localized in the proximal tubule of kidney, small intestine. Lesser expression in ivary, placenta and brain. Heterodimerization with CD-98 for traficking of the complex to the mebrane. (Pflugers Arch-Eur J Physiol (2000) 440:503-512 DOI 10.1007/s00420000274).

1064. transport of L-Tryptophan into the intestinal cells by ATB0 transporter
   2 sodium(1+) [extracellular space] + chloride [extracellular space] + L-tryptophan [extracellular space] -> 2 sodium(1+) [cytoplasm] + chloride [cytoplasm] + L-tryptophan [cytoplasm]
   Genes: SLC6A14 [HGNC:11047]
   Evidence: PMID 18195088
   Note: ATB0 is both sodium and chloride coupled, with reaction stoichiometry 2Na+:1cl:1amino acid. The transporter is localted in the intestine, has a broad substrate specificity (both neutral and cationic amino acids), but is not involved in the transport of aspartate, glutamate and proline (PMID:18195088).

1065. transport of L-Methionine into the intestinal cells by ATB0 transporter
   2 sodium(1+) [extracellular space] + chloride [extracellular space] + L-methionine [extracellular space] -> 2 sodium(1+) [cytoplasm] + L-methionine [cytoplasm] + chloride [cytoplasm]
   Genes: SLC6A14 [HGNC:11047]
   Evidence: PMID 18195088
   Note: ATB0 is both sodium and chloride coupled, with reaction stoichiometry 2Na+:1cl:1amino acid. The transporter is localted in the intestine, has a broad substrate specificity (both neutral and cationic amino acids), but is not involved in the transport of aspartate, glutamate and proline (PMID:18195088).

1066. transport of Methionine by y+LAT1 or y+LAT2 with co-transporter of h in small intestine and kidney
   H+ [extracellular space] + L-argininium(1+) [cytoplasm] + L-methionine [extracellular space] -> H+ [cytoplasm] + L-argininium(1+) [extracellular space] + L-methionine [cytoplasm]
   Genes: (SLC3A2 [HGNC:11026] and SLC7A6 [HGNC:11064]) or (SLC3A2 [HGNC:11026] and SLC7A7 [HGNC:11065])
   Evidence: PMID 11546643, 18195088
   Note: y+LAT1 and y+LAT2 transporters requires CD98 for sequesterization to the plasma membrane. Acts as an amino acid exchanger, with influx of neutral aminoa acids and efflux of cationic amino acid, requires Na+ for optimal activity. Can also operate with H+ in absence of Na+ (PMID: 11546643).

1067. transport of L-Lysine into the intestinal cells by ATB0 transporter
   2 sodium(1+) [extracellular space] + L-lysinium(1+) [extracellular space] + chloride [extracellular space] -> 2 sodium(1+) [cytoplasm] + L-lysinium(1+) [cytoplasm] + chloride [cytoplasm]
   Genes: SLC6A14 [HGNC:11047]
   Evidence: PMID 18195088
   Note: ATB0 is both sodium and chloride coupled, with reaction stoichiometry 2Na+:1cl:1amino acid. The transporter is localted in the intestine, has a broad substrate specificity (both neutral and cationic amino acids), but is not involved in the transport of aspartate, glutamate and proline (PMID:18195088).

1068. release of pantothenate across the basolatral membrane
   pantothenic acid [cytoplasm] -> pantothenic acid [extracellular space]
   Evidence: PMID 21749321
   Note: not much is known about the pantothenic acid exit across the basolateral membrane. Diffusion reaction is hypothetical. However, uptake of pantothenate by RBCs takes place by simple diffusion (G.F.M. Ball (2006) Vitamins their role in the human body, Blackwell publishing, chapter 15, page 329.).

1069. exit of taurine from the enterocytes
   taurine [cytoplasm] -> taurine [extracellular space]
   Evidence: PMID 14992263
   Note: taurine is an osmolyte that aids in osmoregulation. Reactive oxygen species (ROS) and eicosanoids activate tyrosine-kinase cascade, resulting in activation of volume sensitive taurine channel. Further ROS causes membrane permeabilization that results in taruine loss.

1070. transport of taurine into the intestinal cells by beta transport system
   2 sodium(1+) [extracellular space] + chloride [extracellular space] + taurine [extracellular space] -> 2 sodium(1+) [cytoplasm] + chloride [cytoplasm] + taurine [cytoplasm]
   Genes: SLC6A6 [HGNC:11052]
   Evidence: PMID 18195088, 1324004, 15166008, 16956961, 19074966, 2206910
   Note: beta transporter system requires chloride ions for optimal uptake of amino acids into the cells. Expressed on both apical and basolateral membranes of renal cells. Transports taurine and beta alanine. (PMID: 18195088)

1071. transport of taurine into the intestinal cells by PAT1
   H+ [extracellular space] + taurine [extracellular space] -> H+ [cytoplasm] + taurine [cytoplasm]
   Genes: SLC36A1 [HGNC:18761]
   Evidence: PMID 18400692, 18400692, 18400692, 18195088, 15345686, 17123464, 19074966
   Note: PAT2 is strongly expressed in heart and lung and more weakly in kidney and muscle (PMID:18400692). PAT2 doest not strongly discriminate between L and D isomers (PMID: 18400692). PAT1 proton-amino acid co-transporter with 1:1 stoichiometry, does not discriminate between L and D isomers, located on the apical membrane of kidney and intestine (PMID: 18400692, PMID: 18195088).

1072. Serotonin uniport
   serotonin(1+) [extracellular space] <-> serotonin(1+) [cytoplasm]
   Genes: SLC22A1 [HGNC:10963] or SLC22A2 [HGNC:10966]
   Evidence: PMID 12883891
   Note: SAB electrogenic, Na indepdendent & rev NJ

1073. Active transport
   H2O [cytoplasm] + ATP(4-) [cytoplasm] + sulfate [cytoplasm] -> ADP(3-) [cytoplasm] + H+ [cytoplasm] + phosphate [cytoplasm] + sulfate [extracellular space]
   Evidence: PMID 15297262

1074. sulfate transport via oxalate countertransport (2:1)
   oxalate(2-) [cytoplasm] + 2 sulfate [extracellular space] -> oxalate(2-) [extracellular space] + 2 sulfate [cytoplasm]
   Genes: SLC26A6 [HGNC:14472]
   Evidence: PMID 12759755

1075. Norepinephrine uniport
   noradrenaline [extracellular space] <-> noradrenaline [cytoplasm]
   Genes: SLC22A3 [HGNC:10967] or SLC22A2 [HGNC:10966] or SLC22A2 [HGNC:10966] or SLC22A1 [HGNC:10963]
   Evidence: PMID 12883891
   Note: SAB electrogenic, Na indepdendent & rev NJ

1076. Noradrenaline secretion via secretory vesicle (ATP driven)
   H2O [cytoplasm] + ATP(4-) [cytoplasm] + noradrenaline [cytoplasm] -> ADP(3-) [cytoplasm] + H+ [cytoplasm] + phosphate [cytoplasm] + noradrenaline [extracellular space]
   Genes: SLC18A1 [HGNC:10934] or SLC18A2 [HGNC:10935]
   Evidence: PMID 12827358, 15383652
   Note: SAB This reaction represents the ATP driven secretion of nrpphr from the cell. It leaves out the vesicle because that is not a compartment. ATP:H ratio is assumed as 1:3 for vacuolar ATPase and substrate:h ratio is 1:2. This gives a 3:2 ratio for substrate:ATP

1077. Na+-Cl- cotransport
   sodium(1+) [extracellular space] + chloride [extracellular space] -> sodium(1+) [cytoplasm] + chloride [cytoplasm]
   Genes: SLC12A3 [HGNC:10912]
   Evidence: PMID 12739168, 8528245, 8670281, 8812482

1078. taurocholate transport via sodium cotransport
   2 sodium(1+) [extracellular space] + taurocholate [extracellular space] -> 2 sodium(1+) [cytoplasm] + taurocholate [cytoplasm]
   Genes: SLC10A1 [HGNC:10905] or SLC10A2 [HGNC:10906]
   Evidence: PMID 12851823, 7592981, 8132774, 9109432
   Note: electrogenic uptake NJ

1079. ABC bile acid transporter
   H2O [cytoplasm] + ATP(4-) [cytoplasm] + taurocholate [cytoplasm] -> ADP(3-) [cytoplasm] + H+ [cytoplasm] + phosphate [cytoplasm] + taurocholate [extracellular space]
   Genes: ABCC11 [HGNC:14639] or ABCB11 [HGNC:42] or ABCC3 [HGNC:54]
   Evidence: PMID 12764137, 15537867, 17092765, 21182469, 24653705
   Note: TCHOLAt3 rxn in Recon 1 should be modified for its GPR. It is shown that ABCC11 or MRP8 is not only able to catalyze the ATP-energized transport of cyclic nucleotides but also that it is able to mediate the transport of a range of lipophilic anions, inc

1080. bile acid intracellular transport
   taurocholate [extracellular space] <-> taurocholate [cytoplasm]
   Note: unknown mechanism, however bile acids need to be secreted out of the cell NJ

1081. thymidine transport in via sodium symport
   sodium(1+) [extracellular space] + thymidine [extracellular space] -> sodium(1+) [cytoplasm] + thymidine [cytoplasm]
   Genes: SLC28A1 [HGNC:11001] or SLC28A3 [HGNC:16484]
   Evidence: PMID 12856181

1082. uridine transport in via sodium symport
   sodium(1+) [extracellular space] + uridine [extracellular space] -> sodium(1+) [cytoplasm] + uridine [cytoplasm]
   Genes: SLC28A1 [HGNC:11001] or SLC28A2 [HGNC:11002] or SLC28A3 [HGNC:16484]
   Evidence: PMID 12856181

1083. uridine facilated transport in cytosol
   uridine [extracellular space] <-> uridine [cytoplasm]
   Genes: SLC29A1 [HGNC:11003] or SLC29A2 [HGNC:11004]
   Evidence: PMID 10722669, 12838422

1084. Resistance-Nodulation-Cell Division (RND) TCDB:2.A.65.1.1
   sodium(1+) [extracellular space] + bilirubin(2-) [extracellular space] -> sodium(1+) [cytoplasm] + bilirubin(2-) [cytoplasm]
   Genes: CP [HGNC:2295]
   Evidence: PMID 11023036, 1554704, 18021224, 4553030, 8725559

1085. Concentrative Nucleoside Transporter (CNT) TCDB:2.A.41.2.3
   sodium(1+) [extracellular space] + 2'-deoxyadenosine [extracellular space] -> sodium(1+) [cytoplasm] + 2'-deoxyadenosine [cytoplasm]
   Genes: SLC28A1 [HGNC:11001] or SLC28A3 [HGNC:16484]
   Evidence: PMID 10772724, 12856181

1086. deoxyadenosine transport via diffusion
   2'-deoxyadenosine [extracellular space] <-> 2'-deoxyadenosine [cytoplasm]
   Genes: SLC29A2 [HGNC:11004]
   Evidence: PMID 10899995

1087. Concentrative Nucleoside Transporter (CNT) TCDB:2.A.41.2.3
   sodium(1+) [extracellular space] + 2'-deoxycytidine [extracellular space] -> sodium(1+) [cytoplasm] + 2'-deoxycytidine [cytoplasm]
   Genes: SLC28A1 [HGNC:11001] or SLC28A3 [HGNC:16484]
   Evidence: PMID 10772724, 12856181

1088. deoxycytidine transport via diffusion
   2'-deoxycytidine [extracellular space] <-> 2'-deoxycytidine [cytoplasm]
   Genes: SLC29A2 [HGNC:11004]
   Evidence: PMID 10899995

1089. Concentrative Nucleoside Transporter (CNT) TCDB:2.A.41.2.4
   sodium(1+) [extracellular space] + 2'-deoxyguanosine [extracellular space] -> sodium(1+) [cytoplasm] + 2'-deoxyguanosine [cytoplasm]
   Genes: SLC28A2 [HGNC:11002] or SLC28A3 [HGNC:16484]
   Evidence: PMID 10772724, 12856181

1090. deoyguanosine transport via diffusion
   2'-deoxyguanosine [extracellular space] <-> 2'-deoxyguanosine [cytoplasm]
   Genes: SLC29A2 [HGNC:11004]
   Evidence: PMID 10899995

1091. Glycoside-Pentoside-Hexuronide (GPH):Cation Symporter TCDB:2.A.28.1.1
   2 sodium(1+) [extracellular space] + taurochenodeoxycholate [extracellular space] -> 2 sodium(1+) [cytoplasm] + taurochenodeoxycholate [cytoplasm]
   Genes: SLC10A1 [HGNC:10905]
   Evidence: PMID 11076396, 11819755, 17404808, 6384004

1092. bile acid intracellular transport
   taurochenodeoxycholate [extracellular space] <-> taurochenodeoxycholate [cytoplasm]
   Note: unknown mechanism, however bile acids need to be secreted out of the cell NJ

1093. ATP-binding Cassette (ABC) TCDB:3.A.1.201.2
   H2O [cytoplasm] + ATP(4-) [cytoplasm] + taurochenodeoxycholate [cytoplasm] -> ADP(3-) [cytoplasm] + H+ [cytoplasm] + phosphate [cytoplasm] + taurochenodeoxycholate [extracellular space]
   Genes: ABCB11 [HGNC:42]
   Evidence: PMID 15297262, 17416343

1094. Glycoside-Pentoside-Hexuronide (GPH):Cation Symporter TCDB:2.A.28.1.1
   2 sodium(1+) [extracellular space] + taurolithocholate [extracellular space] -> 2 sodium(1+) [cytoplasm] + taurolithocholate [cytoplasm]
   Genes: SLC10A1 [HGNC:10905]
   Evidence: PMID 11076396, 11819755, 17404808, 6384004

1095. Glycoside-Pentoside-Hexuronide (GPH):Cation Symporter TCDB:2.A.28.1.1
   2 sodium(1+) [extracellular space] + glycolithocholate [extracellular space] -> 2 sodium(1+) [cytoplasm] + glycolithocholate [cytoplasm]
   Genes: SLC10A1 [HGNC:10905]
   Evidence: PMID 11076396, 11819755, 17404808, 6384004

1096. Glycoside-Pentoside-Hexuronide (GPH):Cation Symporter TCDB:2.A.28.1.1
   2 sodium(1+) [extracellular space] + tauroursodeoxycholate [extracellular space] -> 2 sodium(1+) [cytoplasm] + tauroursodeoxycholate [cytoplasm]
   Genes: SLC10A1 [HGNC:10905]
   Evidence: PMID 11076396, 11819755, 17404808, 6384004

1097. Glycoside-Pentoside-Hexuronide (GPH):Cation Symporter TCDB:2.A.28.1.1
   2 sodium(1+) [extracellular space] + glycoursodeoxycholate [extracellular space] -> 2 sodium(1+) [cytoplasm] + glycoursodeoxycholate [cytoplasm]
   Genes: SLC10A1 [HGNC:10905]
   Evidence: PMID 11076396, 11819755, 17404808, 6384004

1098. Glycoside-Pentoside-Hexuronide (GPH):Cation Symporter TCDB:2.A.28.1.1
   2 sodium(1+) [extracellular space] + sulfochenodeoxycholate [extracellular space] -> 2 sodium(1+) [cytoplasm] + sulfochenodeoxycholate [cytoplasm]
   Genes: SLC10A1 [HGNC:10905]
   Evidence: PMID 11076396, 11819755, 17404808, 6384004

1099. Transport of L-Glutamine into the intestinal cells by ATB0 transporter
   2 sodium(1+) [extracellular space] + L-glutamine [extracellular space] + chloride [extracellular space] -> 2 sodium(1+) [cytoplasm] + L-glutamine [cytoplasm] + chloride [cytoplasm]
   Genes: SLC6A14 [HGNC:11047]
   Evidence: PMID 18195088
   Note: ATB0 is both sodium and chloride coupled, with reaction stoichiometry 2Na+:1cl:1amino acid. The transporter is localted in the intestine, has a broad substrate specificity (both neutral and cationic amino acids), but is not involved in the transport of aspartate, glutamate and proline (PMID:18195088).

1100. chloride transport via oxalate countertransport (2:1)
   2 chloride [extracellular space] + oxalate(2-) [cytoplasm] -> 2 chloride [cytoplasm] + oxalate(2-) [extracellular space]
   Genes: SLC26A6 [HGNC:14472]
   Evidence: PMID 12759755

1101. T3 transport via facilitated diffusion
   3,3',5-triiodo-L-thyronine [extracellular space] <-> 3,3',5-triiodo-L-thyronine [cytoplasm]
   Genes: SLC16A2 [HGNC:10923]
   Evidence: PMID 12871948, 7981683

1102. T4 transport via facilitated diffusion
   L-thyroxine [extracellular space] <-> L-thyroxine [cytoplasm]
   Genes: SLC16A2 [HGNC:10923]
   Evidence: PMID 12871948, 7981683

1103. Organic anion transporter 5 Utilized transport
   prostaglandin I2(1-) [extracellular space] <-> prostaglandin I2(1-) [cytoplasm]
   Genes: SLC22A10 [HGNC:18057]
   Evidence: PMID 11023036, 12739169, 12856180, 12883891, 1554704, 18021224, 4553030, 793184, 8725559, 8781017

1104. Organic anion transporter 5 Utilized transport
   prostaglandin H2(1-) [extracellular space] <-> prostaglandin H2(1-) [cytoplasm]
   Genes: SLC22A10 [HGNC:18057]
   Evidence: PMID 11023036, 12739169, 12856180, 12883891, 1554704, 18021224, 4553030, 793184, 8725559, 8781017

1105. prostaglandin uniport
   prostaglandin E2(1-) [extracellular space] <-> prostaglandin E2(1-) [cytoplasm]
   Genes: SLC22A2 [HGNC:10966] or SLC22A2 [HGNC:10966] or SLC22A1 [HGNC:10963]
   Evidence: PMID 12827517, 12883891, 9187257
   Note: electrogenic, Na indepdendent & rev NJ

1106. prostaglandine E2 transport (ATP-dependent)
   H2O [cytoplasm] + ATP(4-) [cytoplasm] + prostaglandin E2(1-) [cytoplasm] -> ADP(3-) [cytoplasm] + H+ [cytoplasm] + phosphate [cytoplasm] + prostaglandin E2(1-) [extracellular space]
   Genes: ABCC4 [HGNC:55]
   Evidence: PMID 11447229, 12637526, 12835412

1107. prostaglandine E1 transport (ATP-dependent)
   H2O [cytoplasm] + ATP(4-) [cytoplasm] + prostaglandin E1(1-) [cytoplasm] -> ADP(3-) [cytoplasm] + H+ [cytoplasm] + phosphate [cytoplasm] + prostaglandin E1(1-) [extracellular space]
   Genes: ABCC4 [HGNC:55]
   Evidence: PMID 11447229, 12637526, 12835412

1108. Organic anion transporter 5 Utilized transport
   prostaglandin E1(1-) [extracellular space] <-> prostaglandin E1(1-) [cytoplasm]
   Genes: SLC22A10 [HGNC:18057]
   Evidence: PMID 11023036, 12739169, 12856180, 12883891, 1554704, 18021224, 4553030, 793184, 8725559, 8781017

1109. Organic anion transporter 5 Utilized transport
   prostaglandin D2(1-) [extracellular space] <-> prostaglandin D2(1-) [cytoplasm]
   Genes: SLC22A10 [HGNC:18057]
   Evidence: PMID 11023036, 12739169, 12856180, 12883891, 1554704, 18021224, 4553030, 793184, 8725559, 8781017

1110. Organic anion transporter 5 Utilized transport
   leukotriene C4(2-) [extracellular space] <-> leukotriene C4(2-) [cytoplasm]
   Genes: SLC22A10 [HGNC:18057]
   Evidence: PMID 11023036, 12739169, 12856180, 12883891, 1554704, 18021224, 4553030, 793184, 8725559, 8781017

1111. prostaglandin uniport
   prostaglandin F2alpha(1-) [extracellular space] <-> prostaglandin F2alpha(1-) [cytoplasm]
   Genes: SLC22A2 [HGNC:10966] or SLC22A2 [HGNC:10966] or SLC22A1 [HGNC:10963]
   Evidence: PMID 12827517, 12883891, 9187257
   Note: electrogenic, Na indepdendent & rev NJ

1112. leukotriene F4 transport
   leukotriene F4 [extracellular space] <-> leukotriene F4 [cytoplasm]
   Genes: SLC22A10 [HGNC:18057]

1113. transport of L-Cysteine into the intestinal cells by ATB0 transporter
   2 sodium(1+) [extracellular space] + L-cysteine [extracellular space] + chloride [extracellular space] -> 2 sodium(1+) [cytoplasm] + L-cysteine [cytoplasm] + chloride [cytoplasm]
   Genes: SLC6A14 [HGNC:11047]
   Evidence: PMID 18195088
   Note: ATB0 is both sodium and chloride coupled, with reaction stoichiometry 2Na+:1cl:1amino acid. The transporter is localted in the intestine, has a broad substrate specificity (both neutral and cationic amino acids), but is not involved in the transport of aspartate, glutamate and proline (PMID:18195088).

1114. transport of L-Asparagine into the intestinal cells by ATB0 transporter
   2 sodium(1+) [extracellular space] + L-asparagine [extracellular space] + chloride [extracellular space] -> 2 sodium(1+) [cytoplasm] + L-asparagine [cytoplasm] + chloride [cytoplasm]
   Genes: SLC6A14 [HGNC:11047]
   Evidence: PMID 18195088
   Note: ATB0 is both sodium and chloride coupled, with reaction stoichiometry 2Na+:1cl:1amino acid. The transporter is localted in the intestine, has a broad substrate specificity (both neutral and cationic amino acids), but is not involved in the transport of aspartate, glutamate and proline (PMID:18195088).

1115. transport of L-Alanine into the intestinal cells by ATB0 transporter
   2 sodium(1+) [extracellular space] + L-alanine [extracellular space] + chloride [extracellular space] -> 2 sodium(1+) [cytoplasm] + L-alanine [cytoplasm] + chloride [cytoplasm]
   Genes: SLC6A14 [HGNC:11047]
   Evidence: PMID 18195088
   Note: ATB0 is both sodium and chloride coupled, with reaction stoichiometry 2Na+:1cl:1amino acid. The transporter is localted in the intestine, has a broad substrate specificity (both neutral and cationic amino acids), but is not involved in the transport of aspartate, glutamate and proline (PMID:18195088).

1116. exit of hydroxy-prloine across the basolateral surface of enterocytes
   sodium(1+) [extracellular space] + L-alanine [extracellular space] + trans-4-hydroxy-L-proline [cytoplasm] -> sodium(1+) [cytoplasm] + L-alanine [cytoplasm] + trans-4-hydroxy-L-proline [extracellular space]
   Genes: SLC1A4 [HGNC:10942]
   Evidence: PMID 14502423
   Note: ASCT1 helps in absorption of hydroxy-proline by aiding in its exit from the enterocytes into the blood stream. The ASCT1 transport system operates as an obligatory amino acid exchanger, Na+ depedant manner. Alaine is the preeferred susbstrate.

1117. transport of L-OH-Proline by the apical IMINO amino acid transporters in kidney and intestine
   2 sodium(1+) [extracellular space] + chloride [extracellular space] + trans-4-hydroxy-L-proline [extracellular space] -> 2 sodium(1+) [cytoplasm] + chloride [cytoplasm] + trans-4-hydroxy-L-proline [cytoplasm]
   Genes: CLTRN [HGNC:29437] and SLC6A20 [HGNC:30927]
   Evidence: PMID 16052352, 15632147, 18195088, 18400692, 19184091, 19657969
   Note: IMINO transporter is suggested to be a candidate for iminoglycinuria (PMID: 16052352). Associted with collectrin in kidney.

1118. Transport of trans-4-hydroxy-L-proline
   trans-4-hydroxy-L-proline [extracellular space] <-> trans-4-hydroxy-L-proline [mitochondrion]

1119. transport of beta alanine into the intestinal cells by beta transport system
   2 sodium(1+) [extracellular space] + beta-alanine [extracellular space] + chloride [extracellular space] -> 2 sodium(1+) [cytoplasm] + beta-alanine [cytoplasm] + chloride [cytoplasm]
   Genes: SLC6A6 [HGNC:11052]
   Evidence: PMID 18195088, 1324004, 15166008, 16956961, 19074966, 2206910
   Note: beta transporter system requires chloride ions for optimal uptake of amino acids into the cells. Expressed on both apical and basolateral membranes of renal cells. Transports taurine and beta alanine. (PMID: 18195088)

1120. B-alanine secretion via secretory vesicle (ATP driven)
   H2O [cytoplasm] + ATP(4-) [cytoplasm] + beta-alanine [cytoplasm] -> ADP(3-) [cytoplasm] + H+ [cytoplasm] + phosphate [cytoplasm] + beta-alanine [extracellular space]
   Genes: SLC32A1 [HGNC:11018]
   Evidence: PMID 12750892, 15383652
   Note: SAB This reaction represents the ATP driven secretion of glu from the cell. It leaves out the vesicle because a compartment is not available for that. ATP demand is not known for sure stoichiometrically, but 1:1 H coupling ratio is assumed, which could translate to 3 b-ala/ATP.

1121. Amino acid transporter ATB0+ Facilitated diffusion
   beta-alanine [cytoplasm] <-> beta-alanine [extracellular space]
   Evidence: PMID 10721894, 11787643, 12269802, 12504794, 16955229, 17401668, 18599538, 3132542, 487087, 551321, 6418146, 7731061, 8010975, 8382624, 8654117, 8899554, 911815, 917262

1122. transport of beta alanine by PAT1 in renal and intestinal cells
   H+ [extracellular space] + beta-alanine [extracellular space] -> H+ [cytoplasm] + beta-alanine [cytoplasm]
   Genes: SLC36A1 [HGNC:18761]
   Evidence: PMID 18400692, 18195088, 15345686, 17123464
   Note: PAT1 proton-amino acid co-transporter with 1:1 stoichiometry, does not discriminate between L and D isomers, located on the apical membrane of kidney and intestine (PMID: 18400692, PMID: 18195088).

1123. Organic anion transporter 5 Utilized transport
   bis(beta-glucosyluronate)bilirubin [extracellular space] <-> bis(beta-glucosyluronate)bilirubin [cytoplasm]
   Genes: SLC22A10 [HGNC:18057]
   Evidence: PMID 11023036, 12739169, 12856180, 12883891, 1554704, 18021224, 4553030, 793184, 8725559, 8781017

1124. N1-Methylnicotinamide transport
   H2O [cytoplasm] + 1-methylnicotinamide [cytoplasm] + ATP(4-) [cytoplasm] -> 1-methylnicotinamide [extracellular space] + ADP(3-) [cytoplasm] + H+ [cytoplasm] + phosphate [cytoplasm]
   Note: IT based on information in Bender, 2003, 2nd Ed., Nutritional Biochemistry of the Vitamins, p. 206